Keratan sulfate degradation
KEGG module M00079
Class: Pathway modules > Glycan metabolism > Glycosaminoglycan metabolism

Reaction steps
(1) Keratan sulfate => (Gal)2 (GlcNAc)2 (S)3. Keratan sulfate + H2O <=> Keratan sulfate + G01945 (R07805, EC 3.2.1.103).
(2) (Gal)2 (GlcNAc)2 (S)3 => (Gal)2 (GlcNAc)2 (S)2. G01945 + H2O <=> G01977 + Sulfate (R07806, EC 3.1.6.4); catalysed by N-acetylgalactosamine-6-sulfatase (GALNS, K01132). Genes: human GALNS.
(3) (Gal)2 (GlcNAc)2 (S)2 => (Gal)1 (GlcNAc)2 (S)2. G01977 + H2O <=> G13073 + D-Galactose (R07807, EC 3.2.1.23); catalysed by beta-galactosidase (GLB1, ELNR1, K12309). Genes: human GLB1; Arabidopsis BGAL17, BGAL2.
(4) (Gal)1 (GlcNAc)2 (S)2 => (Gal)1 (GlcNAc)2 (S)1. G13073 + H2O <=> G13074 + Sulfate (R07808, EC 3.1.6.14); catalysed by N-acetylglucosamine-6-sulfatase (GNS, K01137). Genes: human GNS.
(5) (Gal)1 (GlcNAc)2 (S)1 => (Gal)1 (GlcNAc)1 (S)1. G13074 + H2O <=> G01391 + N-Acetyl-D-glucosamine (R07809, EC 3.2.1.52); catalysed by hexosaminidase (HEXA_B, K12373). Genes: human HEXA, HEXB; Arabidopsis HEXO2, HEXO3, HEXO1.
  Alternative to steps 4-5: (Gal)1 (GlcNAc)2 (S)2 => (Gal)1 (GlcNAc)1 (S)1. G13073 + H2O <=> G01391 + N-Acetyl-D-glucosamine 6-sulfate (R07810, EC 3.2.1.52); catalysed by hexosaminidase (HEXA_B, K12373). Genes: human HEXA, HEXB; Arabidopsis HEXO2, HEXO3, HEXO1.

Required orthologs, block by block
(1) a step with no known enzyme
(2) N-acetylgalactosamine-6-sulfatase (GALNS, K01132)
(3) beta-galactosidase (GLB1, ELNR1, K12309)
(4) N-acetylglucosamine-6-sulfatase (GNS, K01137)
(5) hexosaminidase (HEXA_B, K12373)

Logical definition
-- K01132 K12309 K01137 K12373

Organisms with the complete set
  548 genomes: Animals 548
  Including Homo sapiens (human), Mus musculus (house mouse)

Pathways
  Glycosaminoglycan degradation (map00531)
  Metabolic pathways (map01100)
